# (Gal)2 (GlcNAc)4 (Man)3
KEGG glycan G00274

Properties:
Mass: 1641.5
Composition: (Gal)2 (GlcNAc)4 (Man)3

Cross-references:
CCSD
1625 1627 1629 1630 2844 2851 3764 4209 4274 4357 4513 4514 4521 4522 4638 4948 4949 6122 6496 6497 6498 6501 6502 6503 6504 6507 6508 6509 6510 6512 6513 6514 6515 6516 6517 6518 6519 6521 6522 6523 6524 6525 6526 6528 6529 6530 6531 6533 6534 6536 6537 6538 6539 6540 6542 6543 6545 6546 6547 6549 6550 6551 6552 6553 6554 6555 6558 6559 6562 6661 7093 8742 8792 10531 10725 11704 11825 12918 13374 14116 14527 14710 15720 17131 18526 18608 18770 18801 19629 20417 20540 20592 20645 20756 20757 20758 20980 20983 21398 21410 21657 21839 22600 22698 23250 23784 23825 24141 25058 25348 25420 26145 28235 28842 29038 29132 29728 29848 30047 31481 31874 32298 33797 34637 34915 35774 36027 36419 36436 37043 37131 37135 37705 38549 40519 40700 40959 41764 41957 42191 44213 44700 46260 46602 46818 46819 46859 46982 47740 49235 49523 50803 50805
GlyTouCan: G66741YQ
JCGGDB: JCGG-STR026965

References:
Chiu MH et al. Tissue targeting of multivalent Le(x)-terminated N-linked oligosaccharides in mice. J Biol Chem 270:24024-31 (1995) PMID:7592600
Hoffmann A et al. 'Brain-type' N-glycosylation of asialo-transferrin from human cerebrospinal fluid. FEBS Lett 359:164-8 (1995) PMID:7867791
Stubbs HJ et al. Preparative purification of tetraantennary oligosaccharides from human asialyl orosomucoid. Anal Biochem 247:357-65 (1997) PMID:9177699
Seok JS et al. Structures of the N-linked sugar chains in PAS-7 glycoprotein sharing the same protein core with PAS-6 glycoprotein from the bovine milk fat globule membrane. Biosci Biotechnol Biochem 65:901-12 (2001) PMID:11388471
Saba JA et al. A study of immunoglobulin G glycosylation in monoclonal and polyclonal species by electrospray and matrix-assisted laser desorption/ionization mass spectrometry. Anal Biochem 305:16-31 (2002) PMID:12018942
Oda Y et al. A new fungal lectin recognizing alpha(1-6)-linked fucose in the N-glycan. J Biol Chem 278:32439-47 (2003) PMID:12788923
